Pathway: phosphatidylethanolamine biosynthesis
Organism: Carboxydothermus hydrogenoformans (strain ATCC BAA-161 / DSM 6008 / Z-2901)

Class: Phospholipid metabolism

Sub-pathway: phosphatidylethanolamine from CDP-diacylglycerol
Step 2 of 2: Phosphatidylserine decarboxylase proenzyme, gene psd (CHY_0921), UniProt Q3ADL6, EC 4.1.1.65
  a 1,2-diacyl-sn-glycero-3-phospho-L-serine + H(+) = a 1,2-diacyl-sn-glycero-3-phosphoethanolamine + CO2 [RHEA:20828]
  Cofactors: pyruvate
  Location: Cell membrane; Peripheral membrane protein
  Function: Catalyzes the formation of phosphatidylethanolamine (PtdEtn) from phosphatidylserine (PtdSer).
  Evidence for the pathway: by sequence model
